Caption: Enrichment map of significant GO pathways created using Cytoscape. Two main pathway clusters were found: (1) Epithelial cell differentiation, keratin expression, and cell junction activity, and (2) Inflammatory response. A third cluster related to non-specific enzyme activation. Each node represents a significantly enriched pathway (FDR < 0.05). Red nodes represent positive enrichment in infraoccluded samples (i.e. increased expression in infraocclusion), while blue nodes represent negative enrichment in infraoccluded samples (i.e. decreased expression in infraocclusion). Size of node represents number of genes enriching the pathway. Edges represent pathway overlap (i.e. genes common to both pathways), and width of edges represents size of overlap (i.e. number of genes common to both pathways) (overlap coefficient > 0.25)
Paper: Transcriptome analysis of ankylosed primary molars with infraocclusion. Annie Tong, et al. Int J Oral Sci. 2020;12:7. PMC7033215, F2
Pathway figure: Enrichment map of significant GO pathways created using Cytoscape
